Organism: Bos taurus
Source: iPTMnet
Note: the organism is that of the substrates

Substrates (phosphorylation sites) (1):
- LIPE (lipase E, hormone sensitive type): S552 (RLIMS-P); PMID 3345839

Enzyme: P00517
